# STP1 regulon

Organism: Candida albicans SC5314
Source: YEASTRACT+
Targets: 298 genes: 0 with DNA binding evidence, 298 with expression evidence, 0 with both
Sign: positive means that the factor raises the gene's expression

RT-PCR - wt vs TF mutant (indirect evidence; PMID 16227594). Strain SC5314. Condition: SD medium + glutamine. Genes positively regulated (1):
OPT1

RT-PCR - wt vs TF mutant (indirect evidence; PMID 16227594). Strain SC5314. Condition: YCB-BSA medium (37oC). Genes positively regulated (2):
OPT1, SAP2

RNA-seq analysis - WT vs TF Deletion (indirect evidence; PMID 32094252). Strain SC5314. Condition: Grown on YNBA supplemented with casamino acids for 1 h at 37°C in a shaking incubator (180 rpm). Transcription factor gene deletion. Genes positively regulated (25):
AGE2, C1_00810W_A, C1_01940C_A, C1_02210W_A, C1_02510W_A, C1_11430W_A, C1_11900C_A, C1_12470W_A, C2_10020C_A, C3_07900C_A, C7_03270W_A, C7_03350C_A, C7_03840W_A, CR_03840C_A, CR_04750W_A, CR_09230C_A, FAV2, FGR44, MED4, NSA1, RCA1, STP1, SUT1, TIF4631, TPK1

RNA-seq - wt vs TF mutant (indirect evidence; PMID 32094252). Strain Unknown. Condition: YNBA growth for 1h at 37.C. Genes negatively regulated (1):
CFL2

RNA-seq - wt vs TF mutant (indirect evidence; PMID 32094252). Strain Unknown. Condition: YNBA growth with casamino acids for 1h at 37.C. Genes positively regulated (1):
NCE103

RNA-seq - wt vs TF mutant (indirect evidence; PMID 32094252). Strain Unknown. Condition: YNBA growth for 1h at 37.C. Genes positively regulated (2):
NUP, CR_01860W_A

RNA-seq analysis - WT vs TF Deletion (indirect evidence; PMID 32094252). Strain SC5314. Condition: Grown on YNBA supplemented with casamino acids for 1 h at 37°C in a shaking incubator (180 rpm). Transcription factor gene deletion. Genes negatively regulated (153):
ADH1, ADH2, ALD5, ALK2, ALK8, ALS4, ARG1, ARG3, ARG4, ARG5,6, ARG8, ASR1, ASR2, ATO1, ATO10, BAT22, BIO32, C1_02060W_A, TCB3, C1_03720C_A, C1_03990W_A, C1_04460C_A, C1_05830W_A, C1_05890W_A, C1_06510C_A,
C1_06860W_A, C1_07450W_A, C1_07530W_A, C1_09300C_A, C1_10170W_A, C1_10360C_A, TCB1, C1_13590W_A, SMF13, C1_14020W_A, C2_00180C_A, C2_02230C_A, C2_02410W_A, C2_05570C_A, C2_05990C_A, C2_08260W_A, C2_08390W_A, C2_09800C_A, ECS1, C2_10870W_A, C3_01220W_A, C3_05410W_A, C3_06040W_A, C3_07070C_A, C4_00080C_A,
C4_01340W_A, C4_01590C_A, C4_02190C_A, C4_02210W_A, HQD2, C4_03050C_A, C4_03710C_A, C4_05580C_A, C4_05590W_A, C5_00140C_A, C5_01260W_A, C5_04480C_A, C6_00080C_A, C6_02930W_A, C6_03600C_A, C7_01170C_A, C7_02010C_A, C7_02920W_A, C7_03820C_A, C7_03860W_A, CAT8, COB, CPA1, CPA2, CR_00010C_A,
CR_00670C_A, CR_00690C_A, CR_02060W_A, CR_03310C_A, CR_03580C_A, CR_04220C_A, CR_05460W_A, CR_06790C_A, CR_07740W_A, CR_08300C_A, CR_08830W_A, CR_08920W_A, CR_09060W_A, CR_09140C_A, PPP1, CTF5, CYB2, DAL7, DUR35, ECI1, ECM42, FMO1, FOX2, FTR2, GCA1,
GCA2, GST3, GTT1, GTT12, GTT13, HGT12, HGT19, HGT9, HHT2, HSP21, HXT5, IFD3, ISC1, JEN1, LEU4, LEU42, LIP1, LYS22, LYS9, MAL31, MNN26, MNT1, MNT2, NAD1, OP4,
OPT1, OPT2, OPT3, OPT4, PCL5, PEX11, PGA17, PGA25, PHM5, POT1, POX18, PRY1, PST2, PXP2, RGS2, RIB4, RNR22, RRNL, SCR1, SCW4, SEO1, SUL2, TNA1, WH11, XUT1,
XYL2, YCF1, ZCF38

RNA-seq analysis - WT vs TF Deletion (indirect evidence; PMID 32094252). Strain SC5314. Condition: Grown on YNBA supplemented with  glucose for 1 h at 37°C in a shaking incubator (180 rpm). Transcription factor gene deletion. Genes positively regulated (45):
VIP1, APE2, ATP6, ATP8, ATP9, C3_00010C_A, C3_00030C_A, C3_05900W_A, C5_04300C_A, CHA1, CHK1, CM_00220W, CM_00230W, CM_00240W, CM_00250W, CM_00340W, COB, COX1, COX2, COX3A, COX3B, PPP1, GCV1, GCV2, HGT20,
MET6, MIS11, NAD1, NAD2, NAD4, NAD6, NAG3, OPT7, PGA17, PHO112, PHO113, PTR22, PUT2, RDN18, RDN5, RDN58, RRNL, RRNS, SCR1, SFL2

RNA-seq analysis - WT vs TF Deletion (indirect evidence; PMID 32094252). Strain SC5314. Condition: Grown on YNBA supplemented with  glucose for 1 h at 37°C in a shaking incubator (180 rpm). Transcription factor gene deletion. Genes negatively regulated (92):
AHP2, AMO1, AMO2, ARA1, ARG1, ARG8, BUL1, C1_02380C_A, C1_05830W_A, C1_06870C_A, C1_08770W_A, C1_09340C_A, C1_10060C_A, C1_13430C_A, C1_14180W_A, C2_00180C_A, C2_00550W_A, C2_00630C_A, C2_01540W_A, C2_02790C_A, C2_08460C_A, C2_10300C_A, C3_00210C_A, C3_00400C_A, C3_01280W_A,
C3_02060W_A, C3_02660W_A, C3_07370W_A, C4_00290C_A, C4_02080W_A, C4_02660W_A, C4_03500C_A, C4_03710C_A, C4_04270W_A, C5_02690W_A, C5_03870C_A, C5_04260W_A, C6_03360C_A, C7_00430W_A, GDA100, C7_02920W_A, CFL4, CFL5, CR_02380C_A, CR_05480W_A, CR_07160C_A, CR_07480W_A, CR_09010C_A, CTN1, DAL4,
DAL52, DAL7, DUR1,2, DUR3, DUR35, ECM15, ECM42, EHD3, FRE10, FTR1, FUR4, GAT1, GPT1, HGT18, HNM4, HOL2, HRQ2, IDP1, ILV5, LAP3, LEU1, LEU2, LEU4, LYS4, LYS9,
MEP2, MRV8, OPT2, OPT3, OPT5, PCL5, PUT4, RNH1, RNY11, SEF2, SFC1, SSU1, TNA1, UGA4, UGA6, XUT1, ZCF19

Systematic name: C3_04580C_A
Product: Stp1p
